A KEGG ortholog group

## Functional classification
* KEGG Orthology (KO) > Brite Hierarchies > Protein families: signaling and cellular processes > Domain-containing proteins not elsewhere classified
* Domain-containing proteins not elsewhere classified > Thrombospondin domain-containing proteins > ADAMTS-like proteins

The ortholog described above: ADAMTS-like protein 1/3
KEGG ortholog K24429
Symbol: ADAMTSL1_3

## Genes in model organisms
* Homo sapiens (human): ADAMTSL3, ADAMTSL1
* Mus musculus (house mouse): Adamtsl3, Adamtsl1
* Drosophila melanogaster (fruit fly): nolo
* Rattus norvegicus (rat): Adamtsl3, Adamtsl1
* Danio rerio (zebrafish): adamtsl3

## References
* Hirohata S et al. Punctin, a novel ADAMTS-like molecule, ADAMTSL-1, in extracellular matrix. J Biol Chem 277:12182-9 (2002) PMID:11805097
* Hall NG et al. ADAMTSL-3/punctin-2, a novel glycoprotein in extracellular matrix related to the ADAMTS family of metalloproteases. Matrix Biol 22:501-10 (2003) PMID:14667842
